Pabpc1 (MGI:MGI:1349722)
Organism: Mus musculus
Type: Gene Ontology causal activity model

Annotated activities:
- Pabpc1 has poly(A) binding [PMID 16804161]
- Pabpc1 has poly(U) RNA binding [PMID 21984414]
- Pabpc1 has protein binding; input Tent2 [PMID 17927953]
- Pabpc1 has protein binding; input Pan3 [PMID 18625844]
Other statements:
- Pabpc1 (located in cytoplasm) [PMID 18625844]
- Pabpc1 (located in cytoplasmic stress granule) [GO_REF:0000008]
- Pabpc1 (located in nucleus) [GO_REF:0000008]
- poly(A) binding